Pathway figure: Host–Pathogen Interactions between Metarhizium spp. and Locusts
Paper: Host–Pathogen Interactions between Metarhizium spp. and Locusts. Jun Li, et al. J Fungi (Basel). 2022 Jun;8(6):602. PMC9224550, F2
Automatic matches of the figure's words to Homo sapiens gene names (unchecked): MID1, TMED7, LINC01194, NCMAP, EXO1, CD36, FAT1, PPOX, MTMR11, LUC7L3, CALM1, CALM2, CALM3, KRIT1, CAMKMT, MPG, GOPC, TLR4, ADCY1, ADCY2, ADCY3, ADCY4, ADCY5, ADCY6, ADCY7, ADCY8, ADCY9, ADCY10, APRT, MFAP1, GLI2, PTGS2, PCBD2, MAP2K1, MAP2K2, B3GNT2

Caption: A schematic model of the early phase interaction between Metarhizium spp. and locusts. The regulatory mechanisms of appressorial formation and the early phase immune response are depicted. The regulatory pathway of appressorial formation only represents the main signaling pathway, including Ca2+/CaM, cAMP/PKA, and MAPKs. The processes of LD synthesis and degradation are also shown in the model. The dotted arrows represent indirect actions to promote another component. The solid arrows or T indicate direct promotion or restraint to another component. DAG, diacylglycerol; TAG, triacylglycerol; LD, lipid droplet; GAG, galactosaminogalactan and the biosynthesis genes cluster; WB, woronin body; SP, serine protease; PPO, prophenoloxidase.
